# LFNG mutation
KEGG variant 3955v1, Homo sapiens
Type: Loss of function
Gene: LFNG  beta-1,3-N-acetylglucosaminyltransferase lunatic fringe isoform a

Variations
mutations; OmimVar: 602576

Networks
NOTCH signaling (nt06511)

Diseases
Spondylocostal dysostosis (H00517)

References
Zhou B et al. Notch signaling pathway: architecture, disease, and therapeutics. Signal Transduct Target Ther 7:95 (2022) PMID:35332121
